MNXR181167: alcohol dehydrogenase [NAD(P)+]

Reaction: NADH + (2E)-geranial + H(+) = (1S,2R,4S)-neodihydrocarveol + NAD(+)
Mass and charge balanced.
EC numbers: 1.1.1.71 (alcohol dehydrogenase [NAD(P)(+)])

The same reaction in each source database:
- ModelSEED rxn35831 (alcohol dehydrogenase [NAD(P)+]; ALCOHOL-DEHYDROGENASE-NADP+-RXN.c.metaexp.CPD-10034_GERANIAL_NAD_NADH; alcohol dehydrogenase [NAD(P)]; alcohol:NAD(P)+ oxidoreductase; aldehyde reductase (NADPH/NADH); retinal reductase): NAD + (1S,2R,4S)-Neo-dihydrocarveol = NADH + H+ + Geranial
